Pathway figure: Pathway by which MSKE antagonizes Snail-mediated EMT in prostate cancer cells
Paper: Muscadine grape skin extract reverts snail-mediated epithelial mesenchymal transition via superoxide species in human prostate cancer cells. Liza J Burton, et al. BMC Complement Altern Med. 2014;14:97-97. PMC3984701, Figure 6
Text mining of the figure suggests these Homo sapiens genes: STAT3, SNAI1, CDH1

Caption: Pathway by which MSKE antagonizes Snail-mediated EMT in prostate cancer cells. Snail induces EMT via superoxide production which is characterized by decreased E-cadherin expression, increased vimentin expression and increased cell migration. MSKE antagonizes Snail-mediated EMT by inhibiting Snail expression possibly via inhibition of Stat-3 activity and superoxide production.
